One subsystem of Swainston2016 - Reconstruction of human metabolic network (Recon 2.2) (BioModels MODEL1603150001), a genome-scale metabolic model of Homo sapiens: 45 reactions and 41 genes.

- UDP-D-galactose(2-) + Xyl-L-Ser (protein) + H2O -> H+ + UDP(3-) + Gal-Xyl-L-Ser (protein) in the Golgi apparatus. UDP-D-galactose:D-xylose galactosyltransferase, Golgi apparatus (EC 2.4.1.133), encoded by B4GALT7. PMID 10438455, 1073568, 12512856.
- UDP-D-galactose(2-) + Gal-Xyl-L-Ser (protein) -> H+ + UDP(3-) + (Gal)2-Xyl-L-Ser (protein) in the Golgi apparatus. UDP-D-galactose:galactosylxylose galactosyltransferase, Golgi apparatus (EC 2.4.1.134), encoded by B3GALT6. PMID 11551958, 12512856.
- (Gal)2-Xyl-L-Ser (protein) + UDP-alpha-D-glucuronate(3-) -> H+ + UDP(3-) + chondroitin sulfate/heparan sulfate linkage region (GlcA-(Gal)2-Xyl-L-Ser (protein)) + H2O in the Golgi apparatus. UDP-D-glucuronate:galactosylgalactosylxylose glucuronosyltransferase, Golgi apparatus (EC 2.4.1.135), encoded by B3GAT1 or B3GAT2 or B3GAT3. PMID 10783264, 12512856, 12522689, 9506957.
- UDP-N-acetyl-D-galactosamine(2-) + chondroitin sulfate/heparan sulfate linkage region (GlcA-(Gal)2-Xyl-L-Ser (protein)) -> H+ + UDP(3-) + chondroitin sulfate precursor (GalNAc-GlcA-(Gal)2-Xyl-L-Ser (protein)) in the Golgi apparatus. UDPGal-chondroitin acetylgalactosaminyltransferase I, Golgi (EC 2.4.1.174), encoded by CSGALNACT1 or CSGALNACT2. PMID 11788602, 12163485, 12446672, 12512856.
- 2 3'-phosphonato-5'-adenylyl sulfate(4-) + chondroitin sulfate precursor (GalNAc-GlcA-(Gal)2-Xyl-L-Ser (protein)) -> 2 H+ + 2 adenosine 3',5'-bismonophosphate(4-) + chondroitin sulfate A (GalNAc4S-GlcA), B (IdoA2S-GalNAc4S), and E (GalNAc4,6diS-GlcA), precursor 1 in the Golgi apparatus. chondroitin 4-sulfotransferase, Golgi apparatus (EC 2.8.2.5), encoded by CHST11 or CHST12 or CHST13 or CHST14. PMID 10722746, 10781601, 11056388, 1147079, 12080076, 12512856, 12847091.
- chondroitin sulfate A (GalNAc4S-GlcA), B (IdoA2S-GalNAc4S), and E (GalNAc4,6diS-GlcA), precursor 1 + UDP-alpha-D-glucuronate(3-) -> H+ + UDP(3-) + chondroitin sulfate A (GalNAc4S-GlcA) and B (IdoA2S-GalNAc4S), precursor 2 in the Golgi apparatus. chondroitin glucuronyltransferase II, Golgi apparatus (EC 2.4.1.226), encoded by (CHSY1 and CHPF) or CHSY3 or CHPF2. PMID 11514575, 12145278, 12512856, 12716890, 12761225, 12907687. EC 2.4.1.226 NCD
- UDP-N-acetyl-alpha-D-glucosamine(2-) + chondroitin sulfate A (GalNAc4S-GlcA) and B (IdoA2S-GalNAc4S), precursor 2 -> H+ + UDP(3-) + chondroitin sulfate A (GalNAc4S-GlcA) and B (IdoA2S-GalNAc4S), precursor 3 in the Golgi apparatus. uridine diphosphoacetylgalactosamine-chondroitin acetylgalactosaminyltransferase II, Golgi (EC 2.4.1.175), encoded by (CHSY1 and CHPF) or CSGALNACT1 or CSGALNACT2 or CHSY3. PMID 11514575, 11788602, 12163485, 12446672, 12512856, 12716890, 12761225, 12907687.
- chondroitin sulfate A (GalNAc4S-GlcA) and B (IdoA2S-GalNAc4S), precursor 3 -> chondroitin sulfate B (IdoA2S-GalNAc4S), precursor 4 in the Golgi apparatus. chondroitin-glucuronate 5-epimerase (EC 5.1.3.19), no gene assigned. PMID 12512856.
- 3'-phosphonato-5'-adenylyl sulfate(4-) + chondroitin sulfate B (IdoA2S-GalNAc4S), precursor 4 -> H+ + adenosine 3',5'-bismonophosphate(4-) + chondroitin sulfate B (IdoA2S-GalNAc4s), precursor 5 in the Golgi apparatus. chondroitin 4-sulfotransferase, Golgi apparatus (EC 2.8.2.5), encoded by CHST11 or CHST12 or CHST13 or CHST14. PMID 10722746, 10781601, 11056388, 1147079, 12080076, 12512856, 12847091.
- 3'-phosphonato-5'-adenylyl sulfate(4-) + chondroitin sulfate B (IdoA2S-GalNAc4s), precursor 5 -> H+ + chondroitin sulfate B / dermatan sulfate (IdoA2S-GalNAc4S) proteoglycan + adenosine 3',5'-bismonophosphate(4-) in the Golgi apparatus. uronyl 2-sulfotransferase, Golgi, encoded by UST. PMID 10187838, 12512856. EC 2.8.2- NCD
- 3'-phosphonato-5'-adenylyl sulfate(4-) + chondroitin sulfate A (GalNAc4S-GlcA) and B (IdoA2S-GalNAc4S), precursor 3 -> H+ + chondroitin sulfate A (GalNAc4S-GlcA) proteoglycan + adenosine 3',5'-bismonophosphate(4-) in the Golgi apparatus. chondroitin 4-sulfotransferase, Golgi apparatus (EC 2.8.2.5), encoded by CHST11 or CHST12 or CHST13 or CHST14. PMID 10722746, 10781601, 11056388, 1147079, 12080076, 12512856, 12847091.
- 2 3'-phosphonato-5'-adenylyl sulfate(4-) + chondroitin sulfate A (GalNAc4S-GlcA), B (IdoA2S-GalNAc4S), and E (GalNAc4,6diS-GlcA), precursor 1 -> 2 H+ + 2 adenosine 3',5'-bismonophosphate(4-) + chondroitin sulfate E (GalNAc4,6diS-GlcA), precursor 2 in the Golgi apparatus. chondroitin 6-sulfotransferase, Golgi apparatus (EC 2.8.2.17), encoded by CHST7. PMID 10781596, 10913333, 10956661, 12512856, 9883891.
- UDP-alpha-D-glucuronate(3-) + chondroitin sulfate E (GalNAc4,6diS-GlcA), precursor 2 -> H+ + UDP(3-) + chondroitin sulfate E (GalNAc4,6diS-GlcA), precursor 3 in the Golgi apparatus. chondroitin glucuronyltransferase II, Golgi apparatus (EC 2.4.1.226), encoded by (CHSY1 and CHPF) or CHSY3 or CHPF2. PMID 11514575, 12145278, 12512856, 12716890, 12761225, 12907687. EC 2.4.1.226 NCD
- UDP-N-acetyl-alpha-D-glucosamine(2-) + chondroitin sulfate E (GalNAc4,6diS-GlcA), precursor 3 -> H+ + UDP(3-) + chondroitin sulfate E (GalNAc4,6diS-GlcA), precursor 4 in the Golgi apparatus. uridine diphosphoacetylgalactosamine-chondroitin acetylgalactosaminyltransferase II, Golgi (EC 2.4.1.175), encoded by (CHSY1 and CHPF) or CSGALNACT1 or CSGALNACT2 or CHSY3. PMID 11514575, 11788602, 12163485, 12446672, 12512856, 12716890, 12761225, 12907687.
- 3'-phosphonato-5'-adenylyl sulfate(4-) + chondroitin sulfate E (GalNAc4,6diS-GlcA), precursor 4 -> H+ + adenosine 3',5'-bismonophosphate(4-) + chondroitin sulfate E (GalNAc4,6diS-GlcA), precursor 5a in the Golgi apparatus. chondroitin 4-sulfotransferase, Golgi apparatus (EC 2.8.2.5), encoded by CHST11 or CHST12 or CHST13 or CHST14. PMID 10722746, 10781601, 11056388, 1147079, 12080076, 12512856, 12847091.
- 3'-phosphonato-5'-adenylyl sulfate(4-) + chondroitin sulfate E (GalNAc4,6diS-GlcA), precursor 5a -> H+ + chondroitin sulfate E (GalNAc4,6diS-GlcA) proteoglycan + adenosine 3',5'-bismonophosphate(4-) in the Golgi apparatus. chondroitin 6-sulfotransferase, Golgi apparatus (EC 2.8.2.17), encoded by CHST7. PMID 10781596, 10913333, 10956661, 12512856, 9883891.
- 3'-phosphonato-5'-adenylyl sulfate(4-) + chondroitin sulfate E (GalNAc4,6diS-GlcA), precursor 4 -> H+ + adenosine 3',5'-bismonophosphate(4-) + chondroitin sulfate E (GalNAc4,6diS-GlcA), precursor 5b in the Golgi apparatus. chondroitin 6-sulfotransferase, Golgi apparatus (EC 2.8.2.17), encoded by CHST7 or CHST3. PMID 10781596, 10913333, 10956661, 12512856, 8991509, 9714738, 9883891.
- 3'-phosphonato-5'-adenylyl sulfate(4-) + chondroitin sulfate E (GalNAc4,6diS-GlcA), precursor 5b -> H+ + chondroitin sulfate E (GalNAc4,6diS-GlcA) proteoglycan + adenosine 3',5'-bismonophosphate(4-) in the Golgi apparatus. chondroitin 4-sulfotransferase, Golgi apparatus (EC 2.8.2.5), no gene assigned. PMID 10781601, 12512856.
- 2 3'-phosphonato-5'-adenylyl sulfate(4-) + chondroitin sulfate precursor (GalNAc-GlcA-(Gal)2-Xyl-L-Ser (protein)) -> 2 H+ + 2 adenosine 3',5'-bismonophosphate(4-) + chondroitin sulfate C (GalNAc6S-GlcA) and D (GlcNAc6S-GlcA2S), precursor 1 in the Golgi apparatus. chondroitin 6-sulfotransferase, Golgi apparatus (EC 2.8.2.17), encoded by CHST7 or CHST3. PMID 10781596, 10913333, 10956661, 12512856, 8991509, 9714738, 9883891.
- UDP-alpha-D-glucuronate(3-) + chondroitin sulfate C (GalNAc6S-GlcA) and D (GlcNAc6S-GlcA2S), precursor 1 -> H+ + UDP(3-) + chondroitin sulfate C (GalNAc6S-GlcA), precursor 2 in the Golgi apparatus. chondroitin glucuronyltransferase II, Golgi apparatus (EC 2.4.1.226), encoded by (CHSY1 and CHPF) or CHSY3 or CHPF2. PMID 11514575, 12145278, 12512856, 12716890, 12761225, 12907687. EC 2.4.1.226 NCD
- UDP-N-acetyl-alpha-D-glucosamine(2-) + chondroitin sulfate C (GalNAc6S-GlcA), precursor 2 -> H+ + UDP(3-) + chondroitin sulfate C (GalNAc6S-GlcA), precursor 3 in the Golgi apparatus. uridine diphosphoacetylgalactosamine-chondroitin acetylgalactosaminyltransferase II, Golgi (EC 2.4.1.175), encoded by (CHSY1 and CHPF) or CSGALNACT1 or CSGALNACT2 or CHSY3. PMID 11514575, 11788602, 12163485, 12446672, 12512856, 12716890, 12761225, 12907687.
- 3'-phosphonato-5'-adenylyl sulfate(4-) + chondroitin sulfate C (GalNAc6S-GlcA), precursor 3 -> H+ + chondroitin sulfate C (GalNAc6S-GlcA) proteoglycan + adenosine 3',5'-bismonophosphate(4-) in the Golgi apparatus. chondroitin 6-sulfotransferase, Golgi apparatus (EC 2.8.2.17), encoded by CHST7 or CHST3. PMID 10781596, 10913333, 10956661, 12512856, 8991509, 9714738, 9883891.
- 3'-phosphonato-5'-adenylyl sulfate(4-) + chondroitin sulfate C (GalNAc6S-GlcA) and D (GlcNAc6S-GlcA2S), precursor 1 -> H+ + adenosine 3',5'-bismonophosphate(4-) + chondroitin sulfate D (GlcNAc6S-GlcA2S) precursor 2 in the Golgi apparatus. chondroitin 2-sulfotransferase, Golgi, encoded by UST. PMID 10187838, 12512856. EC 2.8.2- NCD
- UDP-alpha-D-glucuronate(3-) + chondroitin sulfate D (GlcNAc6S-GlcA2S) precursor 2 -> H+ + UDP(3-) + chondroitin sulfate D (GlcNAc6S-GlcA2S), precursor 3 in the Golgi apparatus. chondroitin glucuronyltransferase II, Golgi apparatus (EC 2.4.1.226), encoded by (CHSY1 and CHPF) or CHSY3 or CHPF2. PMID 11514575, 12145278, 12512856, 12716890, 12761225, 12907687. EC 2.4.1.226 NCD
- UDP-N-acetyl-alpha-D-glucosamine(2-) + chondroitin sulfate D (GlcNAc6S-GlcA2S), precursor 3 -> H+ + UDP(3-) + chondroitin sulfate D (GlcNAc6S-GlcA2S), precursor 4 in the Golgi apparatus. uridine diphosphoacetylgalactosamine-chondroitin acetylgalactosaminyltransferase II, Golgi (EC 2.4.1.175), encoded by (CHSY1 and CHPF) or CSGALNACT1 or CSGALNACT2 or CHSY3. PMID 11514575, 11788602, 12163485, 12446672, 12512856, 12716890, 12761225, 12907687.
- 3'-phosphonato-5'-adenylyl sulfate(4-) + chondroitin sulfate D (GlcNAc6S-GlcA2S), precursor 4 -> H+ + adenosine 3',5'-bismonophosphate(4-) + chondroitin sulfate D (GlcNAc6S-GlcA2S), precursor 5 in the Golgi apparatus. chondroitin 6-sulfotransferase, Golgi apparatus (EC 2.8.2.17), encoded by CHST7 or CHST3. PMID 10781596, 10913333, 10956661, 12512856, 8991509, 9714738, 9883891.
- 3'-phosphonato-5'-adenylyl sulfate(4-) + chondroitin sulfate D (GlcNAc6S-GlcA2S), precursor 5 -> H+ + chondroitin sulfate D (GlcNAc6S-GlcA2S) proteoglycan + adenosine 3',5'-bismonophosphate(4-) in the Golgi apparatus. chondroitin 2-sulfotransferase, Golgi, encoded by UST. PMID 10187838, 12512856. EC 2.8.2- NCD
- 2 3'-phosphonato-5'-adenylyl sulfate(4-) + chondroitin sulfate C (GalNAc6S-GlcA) and D (GlcNAc6S-GlcA2S), precursor 1 -> 2 H+ + 2 adenosine 3',5'-bismonophosphate(4-) + chondroitin sulfate E (GalNAc4,6diS-GlcA), precursor 2 in the Golgi apparatus. chondroitin 4-sulfotransferase, Golgi apparatus (EC 2.8.2.5), no gene assigned. PMID 10781601, 12512856.
- UDP-N-acetyl-alpha-D-glucosamine(2-) + chondroitin sulfate/heparan sulfate linkage region (GlcA-(Gal)2-Xyl-L-Ser (protein)) -> H+ + UDP(3-) + heparan sulfate, precursor 1 in the Golgi apparatus. alpha-N-acetylglucosaminyltransferase I, Golgi apparatus (EC 2.4.1.223), encoded by EXTL2 or EXTL3. PMID 10318803, 11390981, 12512855, 9450183, 9473480, 9479495. EC 2.4.1.223 NCD
- UDP-alpha-D-glucuronate(3-) + heparan sulfate, precursor 1 -> H+ + UDP(3-) + heparan sulfate, precursor 2 in the Golgi apparatus. heparan glucuronyltransferase II (EC 2.4.1.225), encoded by EXT1 and EXT2. PMID 10639137, 10679296, 7550340, 8782816, 9620772, 9756849. EC 2.4.1.225 NCD
- UDP-N-acetyl-alpha-D-glucosamine(2-) + heparan sulfate, precursor 2 -> H+ + UDP(3-) + GlcNAc-GlcA-GlcNAc-GlcA-Gal-Gal-Xyl-L-Ser (protein) in the Golgi apparatus. alpha-N-acetylglucosaminyltransferase II (EC 2.4.1.224), encoded by (EXT1 and EXT2) or EXTL1 or EXTL3. PMID 10639137, 10679296, 11390981, 12512855, 7550340, 8782816, 9037597, 9473480, 9479495, 9620772, 9756849. EC 2.4.1.224 NCD
- UDP-alpha-D-glucuronate(3-) + GlcNAc-GlcA-GlcNAc-GlcA-Gal-Gal-Xyl-L-Ser (protein) -> H+ + UDP(3-) + GlcA-GlcNAc-GlcA-GlcNAc-GlcA-Gal-Gal-Xyl-L-Ser (protein) in the Golgi apparatus. heparan glucuronyltransferase II (EC 2.4.1.225), encoded by EXT1 and EXT2. PMID 10639137, 10679296, 7550340, 8782816, 9620772, 9756849. EC 2.4.1.225 NCD
- UDP-N-acetyl-alpha-D-glucosamine(2-) + GlcA-GlcNAc-GlcA-GlcNAc-GlcA-Gal-Gal-Xyl-L-Ser (protein) -> H+ + UDP(3-) + (GlcNAc-GlcA)2-GlcNAc-GlcA-Gal-Gal-Xyl-L-Ser (protein) in the Golgi apparatus. alpha-N-acetylglucosaminyltransferase II (EC 2.4.1.224), encoded by (EXT1 and EXT2) or EXTL1 or EXTL3. PMID 10639137, 10679296, 11390981, 12512855, 7550340, 8782816, 9037597, 9473480, 9479495, 9620772, 9756849. EC 2.4.1.224 NCD
- UDP-alpha-D-glucuronate(3-) + (GlcNAc-GlcA)2-GlcNAc-GlcA-Gal-Gal-Xyl-L-Ser (protein) -> H+ + UDP(3-) + GlcA-(GlcNAc-GlcA)2-GlcNAc-GlcA-Gal-Gal-Xyl-L-Ser (protein) in the Golgi apparatus. heparan glucuronyltransferase II (EC 2.4.1.225), encoded by EXT1 and EXT2. PMID 10639137, 10679296, 7550340, 8782816, 9620772, 9756849. EC 2.4.1.225 NCD
- UDP-N-acetyl-alpha-D-glucosamine(2-) + GlcA-(GlcNAc-GlcA)2-GlcNAc-GlcA-Gal-Gal-Xyl-L-Ser (protein) -> H+ + UDP(3-) + (GlcNAc-GlcA)3-GlcNAc-GlcA-Gal-Gal-Xyl-L-Ser (protein) in the Golgi apparatus. alpha-N-acetylglucosaminyltransferase II (EC 2.4.1.224), encoded by (EXT1 and EXT2) or EXTL1 or EXTL3. PMID 10639137, 10679296, 11390981, 12512855, 7550340, 8782816, 9037597, 9473480, 9479495, 9620772, 9756849. EC 2.4.1.224 NCD
- UDP-alpha-D-glucuronate(3-) + (GlcNAc-GlcA)3-GlcNAc-GlcA-Gal-Gal-Xyl-L-Ser (protein) -> H+ + UDP(3-) + GlcA-(GlcNAc-GlcA)3-GlcNAc-GlcA-Gal-Gal-Xyl-L-Ser (protein) in the Golgi apparatus. heparan glucuronyltransferase II (EC 2.4.1.225), encoded by EXT1 and EXT2. PMID 10639137, 10679296, 7550340, 8782816, 9620772, 9756849. EC 2.4.1.225 NCD
- UDP-N-acetyl-alpha-D-glucosamine(2-) + GlcA-(GlcNAc-GlcA)3-GlcNAc-GlcA-Gal-Gal-Xyl-L-Ser (protein) -> H+ + UDP(3-) + (GlcNAc-GlcA)4-GlcNAc-GlcA-Gal-Gal-Xyl-L-Ser (protein) in the Golgi apparatus. alpha-N-acetylglucosaminyltransferase II (EC 2.4.1.224), encoded by (EXT1 and EXT2) or EXTL1 or EXTL3. PMID 10639137, 10679296, 11390981, 12512855, 7550340, 8782816, 9037597, 9473480, 9479495, 9620772, 9756849. EC 2.4.1.224 NCD
- 4 H2O + 4 3'-phosphonato-5'-adenylyl sulfate(4-) + (GlcNAc-GlcA)4-GlcNAc-GlcA-Gal-Gal-Xyl-L-Ser (protein) -> 4 H+ + 4 acetate + 4 adenosine 3',5'-bismonophosphate(4-) + (GlcN2S-GlcA)4-GlcNAc-GlcA-Gal-Gal-Xyl-L-Ser (protein) in the Golgi apparatus. GlcNAc N-deacetylase / N-sulfotransferase, encoded by NDST4 or NDST1 or NDST2 or NDST3. PMID 11087757, 12634318, 7601448, 9230113, 9601056, 9915799.
- (GlcN2S-GlcA)4-GlcNAc-GlcA-Gal-Gal-Xyl-L-Ser (protein) -> (GlcN2S-IdoA-GlcN2S-GlcA)2-GlcNAc-GlcA-Gal-Gal-Xyl-L-Ser (protein) in the Golgi apparatus. heparosan-N-sulfate-glucuronate 5-epimerase (EC 5.1.3.17), encoded by GLCE. PMID 11274177, 11279150, 12512855, 14718527.
- 2 3'-phosphonato-5'-adenylyl sulfate(4-) + (GlcN2S-IdoA-GlcN2S-GlcA)2-GlcNAc-GlcA-Gal-Gal-Xyl-L-Ser (protein) -> 2 H+ + 2 adenosine 3',5'-bismonophosphate(4-) + GlcN2S-IdoA-GlcN2S-GlcA2S-GlcN2S-IdoA2S-GlcN2S-GlcA-GlcNAc-GlcA-Gal-Gal-Xyl-L-Ser (protein) in the Golgi apparatus. uronyl 2-sulfotransferase, Golgi, encoded by HS2ST1. PMID 10187838, 10677367, 12512855, 9455484. EC 2.8.2- NCD
- 3 3'-phosphonato-5'-adenylyl sulfate(4-) + GlcN2S-IdoA-GlcN2S-GlcA2S-GlcN2S-IdoA2S-GlcN2S-GlcA-GlcNAc-GlcA-Gal-Gal-Xyl-L-Ser (protein) -> 3 H+ + 3 adenosine 3',5'-bismonophosphate(4-) + GlcN2S-IdoA-GlcN2,6diS-GlcA2S-GlcN2,6diS-IdoA2S-GlcN2,6diS-GlcA-GlcNAc-GlcA-Gal-Gal-Xyl-L-Ser (protein) in the Golgi apparatus. heparan sulfate 6-sulfotransferase, Golgi apparatus, encoded by HS6ST2 or HS6ST3 or HS6ST1. PMID 12492399, 12512855, 14702039, 9535912. EC 2.8.2.- NCD
- 3'-phosphonato-5'-adenylyl sulfate(4-) + GlcN2S-IdoA-GlcN2,6diS-GlcA2S-GlcN2,6diS-IdoA2S-GlcN2,6diS-GlcA-GlcNAc-GlcA-Gal-Gal-Xyl-L-Ser (protein) -> H+ + adenosine 3',5'-bismonophosphate(4-) + heparan sulfate, precursor 14 in the Golgi apparatus. heparin-glucosamine 3-O-sulfotransferase (EC 2.8.2.23), encoded by HS3ST5 or HS3ST1 or HS3ST4. PMID 12138164, 12512855, 12740361, 9346953, 9988767.
- 3'-phosphonato-5'-adenylyl sulfate(4-) + heparan sulfate, precursor 14 -> H+ + adenosine 3',5'-bismonophosphate(4-) + heparan sulfate, precursor 15 in the Golgi apparatus. heparin-glucosamine 3-O-sulfotransferase (EC 2.8.2.23), encoded by HS3ST5 or HS3ST2 or HS3ST4. PMID 12138164, 12512855, 12740361, 9988767, 9988768.
- 3'-phosphonato-5'-adenylyl sulfate(4-) + heparan sulfate, precursor 15 -> H+ + adenosine 3',5'-bismonophosphate(4-) + heparan sulfate proteoglycan in the Golgi apparatus. heparin-glucosamine 3-O-sulfotransferase (EC 2.8.2.23), encoded by HS3ST4 or HS3ST3A1 or HS3ST3B1 or HS3ST6. PMID 10608887, 12512855, 15303968, 9346953, 9988768.
- UDP-alpha-D-xylose(2-) + protein-linked serine residue (glycosaminoglycan attachment site) -> H+ + UDP(3-) + Xyl-L-Ser (protein) in the endoplasmic reticulum. UDP-xylose:protein xylosyltransferase, endoplasmic reticulum (EC 2.4.2.26), encoded by XYLT1 or XYLT2. PMID 11087729, 11099377, 12512856, 8496172.

Genes: CSGALNACT1, CSGALNACT2, CHSY1, CHPF, CHSY3, B3GALT6, B4GALT7, GLCE, CHPF2, EXT1, EXT2, B3GAT1, B3GAT2, B3GAT3, NDST4, NDST1, NDST2, NDST3, EXTL2, EXTL3, EXTL1, UST, HS2ST1, HS3ST5, HS3ST1, HS3ST4, HS3ST2, HS3ST3A1, HS3ST3B1, HS3ST6, CHST11, CHST12, CHST13, CHST14, CHST7, CHST3, HS6ST2, HS6ST3, HS6ST1, XYLT1, XYLT2

Subsystem: Chondroitin synthesis